# Erythorbic acid
KEGG compound C20364
Also called: Isoascorbic acid

[Properties]
- Formula: C6H8O6
- Exact mass: 176.0321
- Mol weight: 176.12

[Cross-references]
- CAS: 89-65-6
- PubChem: 163312102
- PDB-CCD: ISD[PDBj]
